salicyloyl-CoA 5-hydroxylase
EC 1.14.13.209
Class: Oxidoreductases > Acting on paired donors, with incorporation or reduction of molecular oxygen > With NADH or NADPH as one donor, and incorporation of one atom of oxygen into the other donor
Systematic name: salicyloyl-CoA,NADH:oxygen oxidoreductase (5-hydroxylating)
Also called: sdgC (gene name)

Reaction
2-hydroxybenzoyl-CoA + NADH + H+ + O2 = gentisyl-CoA + NAD+ + H2O

Reactions in KEGG
2-Hydroxybenzoyl-CoA + NADH + H+ + Oxygen <=> Gentisyl-CoA + NAD+ + H2O (R11056)

Substrates
2-hydroxybenzoyl-CoA; NADH; H+; O2

Products
gentisyl-CoA; NAD+; H2O

Comment
The enzyme, characterized from the bacterium Streptomyces sp. WA46, participates in a pathway for salicylate degradation. cf. EC 1.14.13.172, salicylate 5-hydroxylase.

Orthologs
salicyloyl-CoA 5-hydroxylase (sdgC, K21684)

History
EC 1.14.13.209 created 2015

References
Ishiyama D et al. Novel pathway of salicylate degradation by Streptomyces sp. strain WA46. Appl Environ Microbiol 70:1297-306 (2004) PMID:15006746
